Data on one enzyme class from the literature (BRENDA) (part 2 of 11)
Reaction: (S)-malate + NAD+ = oxaloacetate + NADH + H+

Sundaram, T.K.; Wright, I.P.; Wilkinson, A.E. Malate dehydrogenase from thermophilic and mesophilic bacteria. Molecular size, subunit structure, amino acid composition, immunochemical homology, and catalytic activity (1980), Biochemistry, 19, 2017-2022.
Organisms: Bacillus sp. (in: Bacteria), Bacillus subtilis, Escherichia coli, Neurospora crassa, Thermus aquaticus, Thermus aquaticus YT-1, Vogesella indigofera, [Bacillus] caldotenax, Geobacillus stearothermophilus, Laceyella sacchari, Laceyella sacchari NCIB 10486, Sus scrofa, Thermobifida fusca, Thermobifida fusca NCIB 11185
Natural substrates and products: malate + NAD+ <=> oxaloacetate + NADH + H+ [Thermus aquaticus, Bacillus subtilis, Escherichia coli, Sus scrofa, Geobacillus stearothermophilus, Neurospora crassa, Bacillus sp. (in: Bacteria), [Bacillus] caldotenax, Thermobifida fusca, Vogesella indigofera, Laceyella sacchari, Thermus aquaticus YT-1, Thermobifida fusca NCIB 11185, Laceyella sacchari NCIB 10486]
Substrates and products: (S)-malate + NAD+ <=> oxaloacetate + NADH + H+ [Thermus aquaticus, Bacillus subtilis, Escherichia coli, Sus scrofa, Geobacillus stearothermophilus, Neurospora crassa, Bacillus sp. (in: Bacteria), [Bacillus] caldotenax, Thermobifida fusca, Vogesella indigofera, Laceyella sacchari, Thermus aquaticus YT-1, Thermobifida fusca NCIB 11185, Laceyella sacchari NCIB 10486]; oxaloacetate + NADH <=> L-malate + NAD+ [Thermus aquaticus, Bacillus subtilis, Escherichia coli, Sus scrofa, Geobacillus stearothermophilus, Neurospora crassa, Bacillus sp. (in: Bacteria), [Bacillus] caldotenax, Thermobifida fusca, Vogesella indigofera, Laceyella sacchari, Thermus aquaticus YT-1, Thermobifida fusca NCIB 11185, Laceyella sacchari NCIB 10486]
Localisation: mitochondrion [Sus scrofa, Neurospora crassa]
Source tissue: heart [Sus scrofa]
Subunits: dimer [Sus scrofa, Vogesella indigofera]; dimer (2 * 34000, SDS-PAGE) [Bacillus sp. (in: Bacteria)]; dimer (2 * 36000, SDS-PAGE) [Thermus aquaticus]; tetramer [Escherichia coli, Bacillus sp. (in: Bacteria)]; tetramer (4 * 34000, SDS-PAGE) [Vogesella indigofera]; tetramer (4 * 35000, SDS-PAGE) [Bacillus subtilis, Geobacillus stearothermophilus]; tetramer (4 * 32000, SDS-PAGE) [Laceyella sacchari]; tetramer (4 * 35300, SDS-PAGE) [[Bacillus] caldotenax]
Molecular weight: 32000 Da (4 * 32000, SDS-PAGE) [Laceyella sacchari]; 34000 Da (2 * 34000, SDS-PAGE) [Bacillus sp. (in: Bacteria)]; 34000 Da (4 * 34000, SDS-PAGE) [Vogesella indigofera]; 35000 Da (4 * 35000, SDS-PAGE) [Bacillus subtilis, Geobacillus stearothermophilus]; 35300 Da (4 * 35300, SDS-PAGE) [[Bacillus] caldotenax]; 36000 Da (2 * 36000, SDS-PAGE) [Thermus aquaticus]; 67000 Da [Sus scrofa, Neurospora crassa]; 67000 Da (gel filtration) [Vogesella indigofera]; 70000 Da (gel filtration) [Thermobifida fusca]; 71000 Da (gel filtration) [Thermus aquaticus]; 79120 Da (sedimentation equilibrium method) [Thermobifida fusca]; 85040 Da (sedimentation equilibrium method) [Thermus aquaticus]; 124000 Da (gel filtration) [[Bacillus] caldotenax]; 125000 Da (gel filtration) [Laceyella sacchari]; 133600 Da (sedimentation equilibrium method) [Laceyella sacchari]; 134900 Da (sedimentation equlibrium method) [[Bacillus] caldotenax]; 135000 Da (gel filtration) [Bacillus sp. (in: Bacteria)]; 137100 Da (N.C.A. 1518 Ra2, N.C.A. 1503, sedimentation equilibrium method) [Geobacillus stearothermophilus]; 138000 Da (N.C.A. 1518 Ra2, gel filtration) [Geobacillus stearothermophilus]; 138600 Da (sedimentation equilibrium method) [Bacillus subtilis]; 140900 Da (sedimentation equilibrium method) [Bacillus sp. (in: Bacteria)]; 142000 Da (gel filtration) [Bacillus subtilis]

Pundak, S.; Eisenberg, H. Structure and activity of malate dehydrogenase from the extreme halophilic bacteria of the dead sea. 1. Conformation and interaction with water and salt between 5 M and 1 M NaCl concentration (1981), Eur. J. Biochem., 118, 463-470.
Organisms: Halobacterium salinarum
Natural substrates and products: malate + NAD+ <=> oxaloacetate + NADH + H+
Substrates and products: (S)-malate + NAD+ <=> oxaloacetate + NADH + H+; oxaloacetate + NADH <=> L-malate + NAD+
Subunits: dimer
Molecular weight: 84000 Da

Pundak, S.; Aloni, H.; Eisenberg, H. Structure and activity of malate dehydrogenase from the extreme halophilic bacteria of the dead sea. 2. Inactivation, dissociation and unfolding at NaCl concentrations below 2 M. Salt, salt concentration and temperature dependence of enzyme stability (1981), Eur. J. Biochem., 118, 471-477.
Organisms: Halobacterium salinarum
Natural substrates and products: malate + NAD+ <=> oxaloacetate + NADH + H+
Substrates and products: (S)-malate + NAD+ <=> oxaloacetate + NADH + H+; oxaloacetate + NADH <=> L-malate + NAD+
Subunits: dimer
Temperature range: 10-70 °C

Ma, H.; Kubicek, C.P.; Roehr, M. Malate dehydrogenase isoenzymes in Aspergillus niger (1981), FEMS Microbiol. Lett., 12, 147-151.
Organisms: Aspergillus niger, Aspergillus niger B60
Natural substrates and products: malate + NAD+ <=> oxaloacetate + NADH + H+ [Aspergillus niger, Aspergillus niger B60]
Substrates and products: (S)-malate + NAD+ <=> oxaloacetate + NADH + H+ [Aspergillus niger, Aspergillus niger B60]; oxaloacetate + NADH <=> L-malate + NAD+ [Aspergillus niger, Aspergillus niger B60]
Inhibitors (-): ATP [Aspergillus niger]; oxaloacetate [Aspergillus niger]
KM: 0.083 mM for oxaloacetate (mitochondrial MDH) [Aspergillus niger]; 0.09 mM for oxaloacetate (cyt MDH) [Aspergillus niger]; 0.14 mM for NADH (mit MDH) [Aspergillus niger]; 0.192 mM for NADH (cytosolic MDH) [Aspergillus niger]
Localisation: cytoplasm [Aspergillus niger]; mitochondrion [Aspergillus niger]
Subunits: dimer (2 * 35000, SDS-PAGE) [Aspergillus niger]
Molecular weight: 35000 Da (2 * 35000, SDS-PAGE) [Aspergillus niger]; 68000 Da (gel filtration) [Aspergillus niger]
Purification: 2 isoenzymes, cytoplasmic and mitochondrial [Aspergillus niger]

Storer, A.C.; Sprott, G.D.; Martin, W.G. Kinetic and physical properties of the L-malate-NAD+ oxidoreductase from Methanospirillum hungatii and comparison with the enzyme from other sources (1981), Biochem. J., 193, 235-244.
Organisms: Bacillus subtilis, Bos taurus, Comamonas testosteroni, Equus sp., Escherichia coli, Halobacterium salinarum, Methanospirillum hungatei, Methanospirillum hungatei GPI, Mycobacterium sp., Mycolicibacterium phlei, Neurospora crassa, Thermus aquaticus, Thermus thermophilus, Gallus sp., Rattus norvegicus, Saccharomyces cerevisiae, Salmo sp., Sus scrofa, Thunnus albacares
Natural substrates and products: malate + NAD+ <=> oxaloacetate + NADH + H+ [Thermus aquaticus, Bacillus subtilis, Thermus thermophilus, Escherichia coli, Rattus norvegicus, Sus scrofa, Saccharomyces cerevisiae, Bos taurus, Neurospora crassa, Halobacterium salinarum, Mycolicibacterium phlei, Mycobacterium sp., Comamonas testosteroni, Gallus sp., Equus sp., Thunnus albacares, Salmo sp.]
Substrates and products: (S)-malate + NAD+ <=> oxaloacetate + NADH + H+ [Thermus aquaticus, Bacillus subtilis, Thermus thermophilus, Escherichia coli, Rattus norvegicus, Sus scrofa, Saccharomyces cerevisiae, Bos taurus, Neurospora crassa, Halobacterium salinarum, Mycolicibacterium phlei, Mycobacterium sp., Comamonas testosteroni, Gallus sp., Equus sp., Thunnus albacares, Salmo sp.]; oxaloacetate + NADH <=> L-malate + NAD+ [Thermus aquaticus, Bacillus subtilis, Thermus thermophilus, Escherichia coli, Rattus norvegicus, Sus scrofa, Saccharomyces cerevisiae, Bos taurus, Neurospora crassa, Halobacterium salinarum, Mycolicibacterium phlei, Mycobacterium sp., Comamonas testosteroni, Gallus sp., Equus sp., Thunnus albacares, Salmo sp.]; oxaloacetate + NADH => L-malate + NAD+ [Methanospirillum hungatei, Methanospirillum hungatei GPI]
KM: 0.027 mM for oxaloacetate [Methanospirillum hungatei]; 0.08 mM for NADH [Methanospirillum hungatei]
Specific activity: 62 µmol/min/mg [Methanospirillum hungatei]
Localisation: cytoplasm [Sus scrofa, Saccharomyces cerevisiae, Bos taurus, Neurospora crassa, Gallus sp., Equus sp., Thunnus albacares]; mitochondrion [Thermus thermophilus, Rattus norvegicus, Sus scrofa, Saccharomyces cerevisiae, Bos taurus, Neurospora crassa, Gallus sp., Equus sp., Thunnus albacares]
Source tissue: heart [Sus scrofa, Bos taurus, Gallus sp., Equus sp., Thunnus albacares, Salmo sp.]; liver [Rattus norvegicus, Gallus sp.]; muscle [Salmo sp.]
Subunits: dimer [Thermus aquaticus, Thermus thermophilus, Sus scrofa, Saccharomyces cerevisiae, Bos taurus, Halobacterium salinarum, Comamonas testosteroni]; dimer (2 * 31350, SDS-PAGE) [Methanospirillum hungatei]
Molecular weight: 31350 Da (2 * 31350, SDS-PAGE) [Methanospirillum hungatei]; 52000 Da (s-MDH) [Bos taurus]; 53000 Da [Mycobacterium sp.]; 54000 Da [Neurospora crassa]; 60000 Da [Thermus thermophilus, Escherichia coli, Sus scrofa]; 61700 Da (gel filtration) [Methanospirillum hungatei]; 62000 Da (m-MDH) [Bos taurus]; 64200 Da (ultracentrifugation equlibrium) [Methanospirillum hungatei]; 67000 Da [Thermus thermophilus, Sus scrofa, Neurospora crassa, Gallus sp., Thunnus albacares]; 68000 Da [Sus scrofa, Salmo sp.]; 68000 Da (m-MDH) [Saccharomyces cerevisiae]; 70000 Da [Rattus norvegicus, Comamonas testosteroni, Thunnus albacares]; 72000 Da [Thermus thermophilus, Sus scrofa]; 73500 Da [Thermus aquaticus]; 75000 Da [Comamonas testosteroni]; 75000 Da (s-MDH) [Saccharomyces cerevisiae]; 84000 Da [Halobacterium salinarum]; 86860 Da [Mycolicibacterium phlei]; 148000 Da [Bacillus subtilis]
Temperature optimum: 70 °C [Thermus aquaticus]
Storage: 4°C, at pH 8 in 0.05 M Tris/HCl containing 1 M NaCl, several weeks without appreciable loss of activity [Methanospirillum hungatei]

Emyanitoff, R.G.; Kelly, P.J. Kinetic characterization of Mitochondrial malate dehydrogenase from Dictyostelium discoideum (1982), J. Gen. Microbiol., 128, 1767-1771.
Organisms: Bos taurus, Dictyostelium discoideum, Dictyostelium discoideum NC-4 / ATCC 24697, Physarum polycephalum, Schizosaccharomyces pombe, Gallus sp., Saccharomyces cerevisiae, Sus scrofa
Natural substrates and products: malate + NAD+ <=> oxaloacetate + NADH + H+ [Sus scrofa, Saccharomyces cerevisiae, Bos taurus, Dictyostelium discoideum, Schizosaccharomyces pombe, Physarum polycephalum, Gallus sp., Dictyostelium discoideum NC-4 / ATCC 24697]
Substrates and products: (S)-malate + NAD+ <=> oxaloacetate + NADH + H+ [Sus scrofa, Saccharomyces cerevisiae, Bos taurus, Dictyostelium discoideum, Schizosaccharomyces pombe, Physarum polycephalum, Gallus sp., Dictyostelium discoideum NC-4 / ATCC 24697]; oxaloacetate + NADH <=> L-malate + NAD+ [Sus scrofa, Saccharomyces cerevisiae, Bos taurus, Dictyostelium discoideum, Schizosaccharomyces pombe, Physarum polycephalum, Gallus sp., Dictyostelium discoideum NC-4 / ATCC 24697]
Inhibitors (-): Hydroxymalonate [Dictyostelium discoideum, Sus scrofa]; thyroxine [Dictyostelium discoideum]
KM: 0.03 mM for NADH (whole cell MDH) [Dictyostelium discoideum]; 0.04 mM for NADH (mitochondrial MDH) [Dictyostelium discoideum]; 0.1 mM for NAD+ (mitochondrial MDH) [Dictyostelium discoideum]; 0.14 mM for NAD+ [Dictyostelium discoideum]; 0.17 mM for oxaloacetate [Dictyostelium discoideum]; 0.27 mM for oxaloacetate (mitochondrial MDH) [Dictyostelium discoideum]; 1.33 mM for L-malate (mitochondrial MDH) [Dictyostelium discoideum]; 5 mM for L-malate [Dictyostelium discoideum]
Specific activity: 550 µmol/min/mg [Dictyostelium discoideum]
Localisation: cytoplasm [Sus scrofa, Saccharomyces cerevisiae, Bos taurus, Dictyostelium discoideum, Physarum polycephalum, Gallus sp.]; mitochondrion [Sus scrofa, Saccharomyces cerevisiae, Bos taurus, Dictyostelium discoideum, Physarum polycephalum, Gallus sp.]
Source tissue: heart [Sus scrofa, Bos taurus, Gallus sp.]
Molecular weight: 70000 Da [Dictyostelium discoideum]
pH optimum: 9.3-9.5 (both isoenzymes) [Dictyostelium discoideum]

Crow, K.E.; Braggins, T.J.; Batt, R.D.; Hardman, M.J. Rat liver cytosolic malate dehydrigenase: Purification, kinetic properties, role in control of free cytosolic NADH concentration (1982), J. Biol. Chem., 257, 14217-14225.
Organisms: Gallus sp., Rattus norvegicus, Rattus norvegicus Sprague-Dawley, Sus scrofa
Natural substrates and products: malate + NAD+ <=> oxaloacetate + NADH + H+ [Rattus norvegicus, Sus scrofa, Gallus sp., Rattus norvegicus Sprague-Dawley]
Substrates and products: (S)-malate + NAD+ <=> oxaloacetate + NADH + H+ [Rattus norvegicus, Sus scrofa, Gallus sp., Rattus norvegicus Sprague-Dawley]; oxaloacetate + NADH <=> L-malate + NAD+ [Rattus norvegicus, Sus scrofa, Gallus sp., Rattus norvegicus Sprague-Dawley]
Inhibitors (-): L-malate [Gallus sp., Rattus norvegicus, Sus scrofa]
Localisation: cytosol [Rattus norvegicus, Sus scrofa, Gallus sp.]; mitochondrion [Rattus norvegicus, Sus scrofa, Gallus sp.]
Source tissue: heart [Sus scrofa, Gallus sp.]; liver [Rattus norvegicus, Gallus sp.]
Molecular weight: 71600 Da (gel filtration) [Rattus norvegicus]
Storage: -20°C, completely inactivated [Rattus norvegicus]; -20°C, stable [Gallus sp.]; 4°C, no appreciable loss in activity for up to 3 months [Rattus norvegicus]

Smith, K.; Sundaram, T.K.; Kernick, M.; Wilkinson, A.E. Purification of bacterial malate dehydrogenases by selective elution from a triazinyl dye affinity column (1982), Biochim. Biophys. Acta, 708, 17-25.
Organisms: Bacillus sp. (in: Bacteria), Bacillus subtilis, Comamonas testosteroni, Escherichia coli, Thermus aquaticus, Thermus aquaticus B, [Bacillus] caldotenax
Natural substrates and products: malate + NAD+ <=> oxaloacetate + NADH + H+ [Thermus aquaticus, Bacillus subtilis, Escherichia coli, Bacillus sp. (in: Bacteria), [Bacillus] caldotenax, Comamonas testosteroni, Thermus aquaticus B]
Substrates and products: (S)-malate + NAD+ <=> oxaloacetate + NADH + H+ [Thermus aquaticus, Bacillus subtilis, Escherichia coli, Bacillus sp. (in: Bacteria), [Bacillus] caldotenax, Comamonas testosteroni, Thermus aquaticus B]; oxaloacetate + NADH <=> L-malate + NAD+ [Thermus aquaticus, Bacillus subtilis, Escherichia coli, Bacillus sp. (in: Bacteria), [Bacillus] caldotenax, Comamonas testosteroni, Thermus aquaticus B]
Specific activity: 83 µmol/min/mg [[Bacillus] caldotenax]; 100.5 µmol/min/mg [Thermus aquaticus]; 187 µmol/min/mg [Bacillus sp. (in: Bacteria)]; 322 µmol/min/mg [Bacillus subtilis]; 1920 µmol/min/mg [Escherichia coli]

Potvin, C.; Simon, J.P.; Blanchard, M.H. Thermal properties of NAD malate dehydrogenase and glutamate oxaloacetate transaminase in two genotypes of Arabidopsis thaliana (Cruciferae) from contrasting environments (1983), Plant Sci. Lett., 31, 35-47.
Organisms: Arabidopsis thaliana, Lathyrus japonicus, Phaseolus acutifolius, Phaseolus vulgaris, Spirodela polyrhiza, Viola sp.
Natural substrates and products: malate + NAD+ <=> oxaloacetate + NADH + H+ [Phaseolus vulgaris, Arabidopsis thaliana, Spirodela polyrhiza, Lathyrus japonicus, Viola sp., Phaseolus acutifolius]
Substrates and products: (S)-malate + NAD+ <=> oxaloacetate + NADH + H+ [Phaseolus vulgaris, Arabidopsis thaliana, Spirodela polyrhiza, Lathyrus japonicus, Viola sp., Phaseolus acutifolius]; oxaloacetate + NADH <=> L-malate + NAD+ [Phaseolus vulgaris, Arabidopsis thaliana, Spirodela polyrhiza, Lathyrus japonicus, Viola sp., Phaseolus acutifolius]
Localisation: cytosol [Arabidopsis thaliana]; mitochondrion [Arabidopsis thaliana]
Source tissue: leaf [Arabidopsis thaliana]; seed [Arabidopsis thaliana]; seedling [Arabidopsis thaliana]
Thermal stability: 45 °C [Arabidopsis thaliana]

Crow, K.E.; Braggins, T.J.; Hardman, M.J. Human liver cytosolic malate dehydrogenase: Purification, kinetic properties, and role in ethanol metabolism (1983), Arch. Biochem. Biophys., 225, 621-629.
Organisms: Homo sapiens, Rattus norvegicus, Sus scrofa
Natural substrates and products: malate + NAD+ <=> oxaloacetate + NADH + H+ [Homo sapiens, Rattus norvegicus, Sus scrofa]
Substrates and products: (S)-malate + NAD+ <=> oxaloacetate + NADH + H+ [Homo sapiens, Rattus norvegicus, Sus scrofa]; oxaloacetate + NADH <=> L-malate + NAD+ [Homo sapiens, Rattus norvegicus, Sus scrofa]
Inhibitors (-): L-malate [Homo sapiens, Rattus norvegicus, Sus scrofa]
Specific activity: 46.5 µmol/min/mg [Homo sapiens]
Localisation: cytosol [Homo sapiens, Rattus norvegicus, Sus scrofa]
Source tissue: heart [Sus scrofa]; liver [Homo sapiens, Rattus norvegicus]
Molecular weight: 72000 Da [Sus scrofa]; 72000 Da (gel filtration) [Homo sapiens]
Storage: 4°C, purified enzyme remains stable for up to 1 month [Homo sapiens]

De Arriaga, D.; Teixido, F.; Busto, F.; Soler, J. The nature of the substrate inhibition of cytoplasmic malate dehydrogenase from Phycomyces blakesleeanus (1984), Biochim. Biophys. Acta, 784, 158-163.
Organisms: Cereibacter sphaeroides, Gallus sp., Phycomyces blakesleeanus, Sus scrofa
Natural substrates and products: malate + NAD+ <=> oxaloacetate + NADH + H+ [Sus scrofa, Cereibacter sphaeroides, Phycomyces blakesleeanus, Gallus sp.]
Substrates and products: (S)-malate + NAD+ <=> oxaloacetate + NADH + H+ [Sus scrofa, Cereibacter sphaeroides, Phycomyces blakesleeanus, Gallus sp.]; oxaloacetate + NADH <=> L-malate + NAD+ [Sus scrofa, Cereibacter sphaeroides, Phycomyces blakesleeanus, Gallus sp.]
Inhibitors (-): NAD+ [Phycomyces blakesleeanus]; oxaloacetate [Phycomyces blakesleeanus, Sus scrofa]
KM: 0.03 mM for oxaloacetate [Phycomyces blakesleeanus]
Localisation: cytoplasm [Sus scrofa, Phycomyces blakesleeanus, Gallus sp.]
Source tissue: heart [Sus scrofa, Gallus sp.]; mycelium [Phycomyces blakesleeanus]; sporangiophore [Phycomyces blakesleeanus]; spore [Phycomyces blakesleeanus]
pH range: 5.5-9 [Phycomyces blakesleeanus]
Thermal stability: 38 °C (retains 100% activity after 45 min incubation, only 50% activity remains after 15 min at 45°C) [Phycomyces blakesleeanus]

Okabayashi, K.; Nakano, E. Purification and properties of mitochondrial malate dehydrogenase from unfertilized eggs of the sea urchin, Anthocidaris crassispina (1984), J. Biochem., 95, 1625-1632.
Organisms: Heliocidaris crassispina, Strongylocentrotus purpuratus
Natural substrates and products: malate + NAD+ <=> oxaloacetate + NADH + H+ [Heliocidaris crassispina, Strongylocentrotus purpuratus]
Substrates and products: (S)-malate + NAD+ <=> oxaloacetate + NADH + H+ [Heliocidaris crassispina, Strongylocentrotus purpuratus]; oxaloacetate + NADH <=> L-malate + NAD+ [Heliocidaris crassispina, Strongylocentrotus purpuratus]
Metals and ions: CaCl2 [Heliocidaris crassispina]; MgCl2 [Heliocidaris crassispina]; Na2HAsO4 [Heliocidaris crassispina]; NaF [Heliocidaris crassispina]
Activators (+): dithiothreitol [Heliocidaris crassispina]; Sodium phosphate [Heliocidaris crassispina]
Inhibitors (-): ADP [Heliocidaris crassispina]; ATP [Heliocidaris crassispina]; Na2SO3 [Heliocidaris crassispina]; oxaloacetate (substrate inhibition) [Heliocidaris crassispina]; p-chloromercuriphenylsulfonate [Heliocidaris crassispina]; sulfite [Heliocidaris crassispina]; Zn2+ [Heliocidaris crassispina]
KM: 0.03 mM for NADH [Heliocidaris crassispina]; 0.6 mM for NAD+ [Heliocidaris crassispina]; 7 mM for L-malate [Heliocidaris crassispina]
Specific activity: 1.28 µmol/min/mg [Heliocidaris crassispina]
Localisation: cytosol [Heliocidaris crassispina]; mitochondrion [Heliocidaris crassispina]
Source tissue: egg [Heliocidaris crassispina]
Subunits: dimer (2 * 35000, SDS-PAGE) [Heliocidaris crassispina]
Molecular weight: 35000 Da (2 * 35000, SDS-PAGE) [Heliocidaris crassispina]; 65000 Da [Heliocidaris crassispina]
pH optimum: 8.2-9.4 (reduction of oxaloacetate with NADH) [Heliocidaris crassispina]; 10.2 (malate oxidation with NAD+) [Heliocidaris crassispina]
Thermal stability: 45 °C (after incubation for 50 min enzyme loses about 90% of its activity) [Heliocidaris crassispina]
Storage: -20°C, can be stored at least several months without any appreciable loss in activity [Heliocidaris crassispina]
Purification: M-MDH [Heliocidaris crassispina]

Isegawa, Y.; Nakano, Y.; Kitaoka, S. Submitochondrial location and some properties of NAD+- and NADP+-linked malate dehydrogenase in Euglena (1984), Agric. Biol. Chem., 48, 549-552.
Organisms: Bacillus subtilis, Euglena gracilis, Euglena gracilis SM-ZK
Natural substrates and products: malate + NAD+ <=> oxaloacetate + NADH + H+ [Bacillus subtilis, Euglena gracilis, Euglena gracilis SM-ZK]
Substrates and products: (S)-malate + NAD+ <=> oxaloacetate + NADH + H+ [Bacillus subtilis, Euglena gracilis, Euglena gracilis SM-ZK]; oxaloacetate + NADH <=> L-malate + NAD+ [Bacillus subtilis, Euglena gracilis, Euglena gracilis SM-ZK]
KM: 0.036 mM for oxaloacetate [Euglena gracilis]; 0.063 mM for NADH [Bacillus subtilis]
Localisation: chloroplast [Euglena gracilis]; cytosol [Euglena gracilis]; microbody [Euglena gracilis]; microsome [Euglena gracilis]; mitochondrion (outer membrane, intermembrane space, inner membrane, matrix) [Euglena gracilis]; peroxisome [Euglena gracilis]
pH optimum: 7.2 [Euglena gracilis]
Temperature optimum: 40 °C [Euglena gracilis]

Miyatake, K.; Washio, K.; Yokota, A.; Nakano, Y.; Kitaoka, S. Occurence of two NAD+-linked malate dehydrogenase isozymes in Euglena gracilis (1985), Agric. Biol. Chem., 49, 859-860.
Organisms: Euglena gracilis
Natural substrates and products: malate + NAD+ <=> oxaloacetate + NADH + H+
Substrates and products: (S)-malate + NAD+ <=> oxaloacetate + NADH + H+; oxaloacetate + NADH <=> L-malate + NAD+
KM: 0.023 mM for oxaloacetate (m-MDH); 0.029 mM for NADH (m-MDH); 0.034 mM for oxaloacetate (s-MDH); 0.052 mM for NADH (s-MDH); 0.3 mM for NAD+ (s-MDH); 0.71 mM for NAD+ (m-MDH); 0.71 mM for L-malate (s-MDH); 0.9 mM for L-malate (m-MDH)
Localisation: cytosol; glyoxysome; microbody; mitochondrion
pH optimum: 7.5-9.5 (s-MDH); 8 (m-MDH)

Waters, J.K.; Karr, D.B.; Emerich, D.W. Malate dehydrogenase from Rhizobium japonicum 3I1b-143 bacteroids and Glycine max root-nodule mitochondria (1985), Biochemistry, 24, 6479-6486.
Organisms: Bacillus subtilis, Chromobacterium violaceum, Escherichia coli, Euglena gracilis, Geobacillus stearothermophilus, Phaseolus vulgaris, Bradyrhizobium japonicum, Glycine max, Pisum sativum, Zea mays
Natural substrates and products: malate + NAD+ <=> oxaloacetate + NADH + H+ [Phaseolus vulgaris, Bacillus subtilis, Escherichia coli, Euglena gracilis, Geobacillus stearothermophilus, Bradyrhizobium japonicum, Pisum sativum, Zea mays, Glycine max, Chromobacterium violaceum]
Substrates and products: (S)-malate + NAD+ <=> oxaloacetate + NADH + H+ [Phaseolus vulgaris, Bacillus subtilis, Escherichia coli, Euglena gracilis, Geobacillus stearothermophilus, Bradyrhizobium japonicum, Pisum sativum, Zea mays, Glycine max, Chromobacterium violaceum]; oxaloacetate + NADH <=> L-malate + NAD+ [Phaseolus vulgaris, Bacillus subtilis, Escherichia coli, Euglena gracilis, Geobacillus stearothermophilus, Bradyrhizobium japonicum, Pisum sativum, Zea mays, Glycine max, Chromobacterium violaceum]
Inhibitors (-): Dicarbonate [Bradyrhizobium japonicum, Glycine max]; iodoacetamide [Glycine max]; Phenylmethanesulfonylfluoride [Glycine max]
Specific activity: 1270 µmol/min/mg [Bradyrhizobium japonicum]; 1675 µmol/min/mg [Glycine max]
Localisation: cytosol [Euglena gracilis, Bradyrhizobium japonicum, Glycine max]; mitochondrion [Euglena gracilis, Bradyrhizobium japonicum, Glycine max]
Source tissue: bacteroid [Bradyrhizobium japonicum]; leaf [Pisum sativum]; root [Pisum sativum]; root (nodule) [Glycine max]
Subunits: dimer [Euglena gracilis, Bradyrhizobium japonicum]; dimer (1 * 39000 + 1 * 37000, SDS-PAGE) [Glycine max]; tetramer [Bacillus subtilis, Escherichia coli, Geobacillus stearothermophilus]; tetramer (4 * 36000, SDS-PAGE) [Bradyrhizobium japonicum]
Molecular weight: 36000 Da (4 * 36000, SDS-PAGE) [Bradyrhizobium japonicum]; 37000 Da (1 * 39000 + 1 * 37000, SDS-PAGE) [Glycine max]; 39000 Da (1 * 39000 + 1 * 37000, SDS-PAGE) [Glycine max]; 69000 Da [Euglena gracilis]; 69000 Da (m-MDH) [Glycine max]; 69400 Da (m-MDH) [Euglena gracilis, Glycine max]; 138600 Da [Bradyrhizobium japonicum]; 139000 Da (gel filtration) [Bradyrhizobium japonicum]
pH optimum: 6.5-7.3 (conversion of oxaloacetate to L-malate) [Glycine max]; 8-8.5 (conversion of oxaloacetate to L-malate) [Bradyrhizobium japonicum]; 8.2-8.6 (conversion of L-malate to oxaloacetate) [Glycine max]; 8.6-9 (conversion of L-malate to oxaloacetate) [Bradyrhizobium japonicum]
Thermal stability: 50 °C (stable for 20 min, loses more than 95% activity when subjected to 55°C for the same period of time) [Bacillus subtilis, Escherichia coli]; 75 °C (stable up to, but loses all activity when heated to 80°C for 20 min) [Geobacillus stearothermophilus]
Stability: mitochondrial malate dehydrogenase is very unstable [Glycine max]

Mueller, J. Binary and ternary complexes of malate dehydrogenase with substrates and substrate analogs (1985), Biochim. Biophys. Acta, 830, 95-100.
Organisms: Sus scrofa
Natural substrates and products: malate + NAD+ <=> oxaloacetate + NADH + H+
Substrates and products: (S)-malate + NAD+ <=> oxaloacetate + NADH + H+; oxaloacetate + NADH <=> L-malate + NAD+
Localisation: mitochondrion

Ohshima, T.; Sakuraba, H. Purification and characterization of malate dehydrogenase from the phototrophic bacterium, Rhodopseudomonas capsulata (1986), Biochim. Biophys. Acta, 869, 171-177.
Organisms: Cereibacter sphaeroides, Thermus aquaticus, Rhodobacter capsulatus
Natural substrates and products: malate + NAD+ <=> oxaloacetate + NADH + H+ [Thermus aquaticus, Cereibacter sphaeroides, Rhodobacter capsulatus]
Substrates and products: (S)-malate + NAD+ <=> oxaloacetate + NADH + H+ [Thermus aquaticus, Cereibacter sphaeroides, Rhodobacter capsulatus]; 2-oxobutyrate + NADH -> 2-hydroxybutyrate + NAD+ [Rhodobacter capsulatus]; alpha-keto-malonate + NADH -> ? + NAD+ [Rhodobacter capsulatus]; meso-tartrate + NAD+ <=> ? + NADH (slightly oxidized, 0.82 of the rate for L-malate oxidation) [Rhodobacter capsulatus]; D-malate, L-tartarate, D-tartarate, hydroxymalonate, dihydroxyfumarate, L-lactate, D-lactate Dl-alpha-hydroxybutyrate, pyruvate, alpha-hydroxypyruvate, alpha-ketoisovalerate and alpha-ketoglutarate are no substrates [Rhodobacter capsulatus]; oxaloacetate + NADH <=> L-malate + NAD+ [Thermus aquaticus, Cereibacter sphaeroides, Rhodobacter capsulatus]
Cofactors: NAD+ (can not be replaced by NADP+) [Rhodobacter capsulatus]
KM: 0.025 mM for NADH [Rhodobacter capsulatus]; 0.048 mM for NAD+ [Rhodobacter capsulatus]; 0.085 mM for oxaloacetate [Rhodobacter capsulatus]; 2.1 mM for L-malate [Rhodobacter capsulatus]; 2.2 mM for Ketomalonate [Rhodobacter capsulatus]
Specific activity: 348 µmol/min/mg [Rhodobacter capsulatus]
Subunits: dimer [Thermus aquaticus]; dimer (2 * 35000, SDS-PAGE) [Rhodobacter capsulatus]
Molecular weight: 35000 Da (2 * 35000, SDS-PAGE) [Rhodobacter capsulatus]; 80000 Da (gel filtration) [Rhodobacter capsulatus]
pH optimum: 4.3-7 (reduction of ketomalonate) [Rhodobacter capsulatus]; 7.75-8.5 (reduction of oxaloacetate) [Rhodobacter capsulatus]; 9.5 (L-malate oxidation) [Rhodobacter capsulatus]
Thermal stability: 40 °C (loses its activity completely upon incubation for 10 min) [Rhodobacter capsulatus]
Stability: addition of NAD+, NADH or oxaloacetate stabilizes the enzyme [Rhodobacter capsulatus]
Storage: -10°C, in 20 mM potassium phosphate buffer, pH 7.0, 0.01% 2-mercaptoethanol/40% glycerol, can be stored for at least 2 months without loss of activity [Rhodobacter capsulatus]

Miyatake, K.; Washio, K.; Yokota, A.; Nakano, Y.; Kitaoka, S. Purification and immunological properties of NAD+-linked malate dehydrogenase isozymes from Euglena gracilis (1986), Agric. Biol. Chem., 50, 2651-2653.
Organisms: Drosophila virilis, Equus sp., Euglena gracilis, Neurospora crassa, Gallus sp., Ricinus communis, Saccharomyces cerevisiae, Sus scrofa
Natural substrates and products: malate + NAD+ <=> oxaloacetate + NADH + H+ [Sus scrofa, Saccharomyces cerevisiae, Euglena gracilis, Neurospora crassa, Ricinus communis, Gallus sp., Drosophila virilis, Equus sp.]
Substrates and products: (S)-malate + NAD+ <=> oxaloacetate + NADH + H+ [Sus scrofa, Saccharomyces cerevisiae, Euglena gracilis, Neurospora crassa, Ricinus communis, Gallus sp., Drosophila virilis, Equus sp.]; oxaloacetate + NADH <=> L-malate + NAD+ [Sus scrofa, Saccharomyces cerevisiae, Euglena gracilis, Neurospora crassa, Ricinus communis, Gallus sp., Drosophila virilis, Equus sp.]
Localisation: cytosol [Sus scrofa, Saccharomyces cerevisiae, Euglena gracilis, Gallus sp.]
Source tissue: heart [Sus scrofa, Gallus sp., Equus sp.]
Subunits: dimer [Sus scrofa, Saccharomyces cerevisiae]; dimer (2 * 34000, m-MDH, SDS-PAGE) [Euglena gracilis]; dimer (2 * 36000, s-MDH, SDS-PAGE) [Euglena gracilis]
Molecular weight: 34000 Da (2 * 34000, m-MDH, SDS-PAGE) [Euglena gracilis]; 36000 Da (2 * 36000, s-MDH, SDS-PAGE) [Euglena gracilis]; 68000 Da [Sus scrofa, Saccharomyces cerevisiae, Drosophila virilis]; 69400 Da (m-MDH) [Euglena gracilis]; 72400 Da [Sus scrofa]; 72400 Da (gel filtration) [Euglena gracilis]

Grossebueter, W.; Hartl, T.; Goerisch, H.; Stezowski, J.J. Purification and properties of malate dehydrogenase from the thermophilic archaebacterium Thermoplasma acidophilum (1986), Biol. Chem. Hoppe-Seyler, 367, 457-463.
Organisms: Bacillus sp. (in: Bacteria), Bacillus subtilis, Halobacterium salinarum, Methanospirillum hungatei, Sulfolobus acidocaldarius, Thermoplasma acidophilum
Natural substrates and products: malate + NAD+ <=> oxaloacetate + NADH + H+ [Bacillus subtilis, Halobacterium salinarum, Sulfolobus acidocaldarius, Thermoplasma acidophilum, Bacillus sp. (in: Bacteria)]
Substrates and products: (S)-malate + NAD+ <=> oxaloacetate + NADH + H+ [Bacillus subtilis, Halobacterium salinarum, Sulfolobus acidocaldarius, Thermoplasma acidophilum, Bacillus sp. (in: Bacteria)]; oxaloacetate + NADH <=> L-malate + NAD+ [Bacillus subtilis, Halobacterium salinarum, Sulfolobus acidocaldarius, Thermoplasma acidophilum, Bacillus sp. (in: Bacteria)]; oxaloacetate + NADH -> L-malate + NAD+ [Methanospirillum hungatei]
Cofactors: NAD+ [Sulfolobus acidocaldarius]; NAD+ (purified enzyme shows activity with both coenzymes) [Thermoplasma acidophilum]; NADP+ [Sulfolobus acidocaldarius]; NADP+ (purified enzyme shows activity with both coenzymes) [Thermoplasma acidophilum]
KM: 0.0056 mM for oxaloacetate [Thermoplasma acidophilum]; 0.0117 mM for NADH [Thermoplasma acidophilum]
kcat: 1.8 s-1 for oxaloacetate [Thermoplasma acidophilum]
Specific activity: 180 µmol/min/mg [Thermoplasma acidophilum]
Subunits: tetramer [Bacillus subtilis, Sulfolobus acidocaldarius, Bacillus sp. (in: Bacteria)]; tetramer (4 * 36600, SDS-PAGE) [Thermoplasma acidophilum]
Molecular weight: 36600 Da (4 * 36600, SDS-PAGE) [Thermoplasma acidophilum]; 105000 Da (gel filtration) [Thermoplasma acidophilum]; 130000 Da (sedimentation equilibrium experiment) [Thermoplasma acidophilum]; 144000 Da (cross-linking data) [Thermoplasma acidophilum]
pH optimum: 8.1 (reduction of oxaloacetate) [Thermoplasma acidophilum]
Temperature optimum: 65 °C [Thermoplasma acidophilum]
Thermal stability: 60 °C (quite heat-stable, stable up to, loses 50% of its original activity after 10 min at 77°C) [Thermoplasma acidophilum]

Enzyme: EC 1.1.1.37: (S)-malate dehydrogenase (NAD+, oxaloacetate-forming).
Sundaram 1980, Protein: moderate thermophile, designated BI [Bacillus sp. (in: Bacteria)]; N.C.A 1503, N.C.A. 1518 Ra2, 2184 [Geobacillus stearothermophilus]; N.C.I.B. 10486 [Laceyella sacchari, Laceyella sacchari NCIB 10486]; pig [Sus scrofa]; N.C.I.B. 11185 [Thermobifida fusca, Thermobifida fusca NCIB 11185]
Storer 1981, Protein: chicken [Gallus sp.]; rat [Rattus norvegicus]; yeast [Saccharomyces cerevisiae]; salmon [Salmo sp.]; pig [Sus scrofa]; tuna [Thunnus albacares]
Emyanitoff 1982, Protein: chicken [Gallus sp.]; yeast [Saccharomyces cerevisiae]; pig [Sus scrofa]
Crow 1982, Protein: chicken [Gallus sp.]; rat; Sprague-Dawley [Rattus norvegicus]; Sprague-Dawley [Rattus norvegicus Sprague-Dawley]; pig [Sus scrofa]
Smith 1982, Protein: moderate thermophile, designated BI [Bacillus sp. (in: Bacteria)]
Crow 1983, Protein: human [Homo sapiens]; rat [Rattus norvegicus]; pig [Sus scrofa]
De Arriaga 1984, Protein: chicken [Gallus sp.]; wild-type strain NRRL 1555 (-) [Phycomyces blakesleeanus]; pig [Sus scrofa]
Okabayashi 1984, Protein: sea urchin [Heliocidaris crassispina, Strongylocentrotus purpuratus]
Isegawa 1984, Protein: SM-ZK [Euglena gracilis, Euglena gracilis SM-ZK]
Miyatake 1985, Names used: m-MDH; s-MDH
Waters 1985, Protein: 3I1B-143 bacteroids [Bradyrhizobium japonicum]; soybean, Williams 79 cultivar [Glycine max]; pea [Pisum sativum]; maize [Zea mays]
Mueller 1985, Protein: pig
Ohshima 1986, Protein: strain 37b, strain number DSM 938 [Rhodobacter capsulatus]
Miyatake 1986, Protein: chicken [Gallus sp.]; castor bean [Ricinus communis]; yeast [Saccharomyces cerevisiae]; pig [Sus scrofa]